Reaction: H(+) [side 1] + ADP [side 1] + 2-phenylethylamine [side 1] + phosphate [side 1] = ATP [side 1] + 2-phenylethylamine [side 2] + H2O [side 1]
Mass and charge balanced. Transport between compartments.
Compounds:
- H(+) (MNXM1; mnx:PROTON), H, charge 1, SMILES [H+]
- ADP (MNXM40333; chebi:456216), C10H12N5O10P2, charge -3, SMILES NC1=NC=NC2=C1N=CN2[C@@H]1O[C@H](COP(=O)([O-])OP(=O)([O-])[O-])[C@@H](O)[C@H]1O
- 2-phenylethylamine (MNXM660; chebi:225237), C8H12N, charge 1, SMILES [NH3+]CCC1=CC=CC=C1
- phosphate (MNXM9; chebi:43474), HO4P, charge -2, SMILES [H]OP(=O)([O-])[O-]
- ATP (MNXM3; chebi:30616), C10H12N5O13P3, charge -4, SMILES NC1=NC=NC2=C1N=CN2[C@@H]1O[C@H](COP(=O)([O-])OP(=O)([O-])OP(=O)([O-])[O-])[C@@H](O)[C@H]1O
- H2O (WATER; mnx:WATER), H2O, charge 0, SMILES [H]O[H]

The same reaction in each source database:
- BiGG: ADP C10H12N5O10P2 [cytosol] + H+ [cytosol] + Phosphate [cytosol] + Phenethylamine [cytosol] = ATP C10H12N5O13P3 [cytosol] + H2O H2O [cytosol] + Phenethylamine [periplasm]

Names: Phenyl ethylamine transport via ABC system periplasm

Source identifiers: BiGG PEAtabcpp
MetaNetX MNXR160497
